Organism: Homo sapiens
Source: CollecTRI2
Regulator class: DNA-binding transcription factor
Content: signed links from curated resources and from text mining of abstracts (ExTRI2); counts in brackets are statements of an increase or a decrease

Activated targets (15):
- ADGRF5 (adhesion G protein-coupled receptor F5): ExTRI2 (3 up, 0 down); PMID 36603001
- ASCL3 (achaete-scute family bHLH transcription factor 3): ExTRI2; PMID 36952679
- ATP6V0D2 (ATPase H+ transporting V0 subunit d2): ExTRI2 (5 up, 0 down); PMID 36603001, 36952679, 36681680
- ATP6V1B1 (ATPase H+ transporting V1 subunit B1): ExTRI2 (2 up, 0 down); PMID 36603001, 16932748
- ATP6V1G3 (ATPase H+ transporting V1 subunit G3): ExTRI2 (2 up, 0 down); PMID 36603001, 36952679
- BSND (barttin CLCNK type accessory subunit beta): ExTRI2; PMID 36952679
- CA2 (carbonic anhydrase 2): ExTRI2; PMID 16932748, 38028758, 33536341
- CFTR (CF transmembrane conductance regulator): ExTRI2, TRRUST, SIGNOR (5 up, 1 down); PMID 20972246, 35998475, 30069044, 36952679
- INSRR (insulin receptor related receptor): ExTRI2; PMID 36681680
- KCNMA1 (potassium calcium-activated channel subfamily M alpha 1): ExTRI2; PMID 36952679
- KIT (KIT proto-oncogene, receptor tyrosine kinase): ExTRI2; PMID 36681680
- MIR590 (microRNA 590): ExTRI2 (2 up, 0 down); PMID 33610681
- SLC26A4 (solute carrier family 26 member 4): ExTRI2, TRRUST, GEREDB (6 up, 0 down); PMID 19648736, 17503324, 12642503, 30290408, 16932748, 36603001
- SLC4A9 (solute carrier family 4 member 9): ExTRI2 (2 up, 0 down); PMID 16159312, 36603001
- TFCP2L1 (transcription factor CP2 like 1): ExTRI2; PMID 36681680

Repressed targets (1):
- ATF3 (activating transcription factor 3): ExTRI2 (1 up, 1 down); PMID 33610681

Targets with no sign in the literature, given a positive sign by the database's default rules (9):
- TSC22D1 (TSC22 domain family member 1): GEREDB; PMID 11313351
- PAX2 (paired box 2): GEREDB; PMID 15459102
- SLC4A1 (solute carrier family 4 member 1 (Diego blood group)): ExTRI2; PMID 31177114
- NR3C2 (nuclear receptor subfamily 3 group C member 2): ExTRI2; PMID 9153225
- CDH1 (cadherin 1): ExTRI2; PMID 9153225
- SIX1 (SIX homeobox 1): GEREDB; PMID 17035528
- PAX8 (paired box 8): GEREDB; PMID 12538519, 15459102, 15188428
- HNF4A (hepatocyte nuclear factor 4 alpha): ExTRI2; PMID 9153225
- ELAVL2 (ELAV like RNA binding protein 2): ExTRI2; PMID 33564309

Regulator: FOXI1 (forkhead box I1)
